Reaction catalysed:
- (S)-2,3-epoxysqualene = baccharis oxide
Rhea reactions: (S)-2,3-epoxysqualene = baccharis oxide (RHEA:31867)

Swiss-Prot proteins (1 in 1 organisms):
- Stevia rebaudiana (Stevia) (Eupatorium rebaudianum): B9X0J1

This is EC 5.4.99.51, baccharis oxide synthase.
Class: Isomerases (EC 5.-.-.-) > Intramolecular transferases (EC 5.4.-.-) > Transferring other groups (EC 5.4.99.-)
Comments:
- The enzyme from Stevia rebaudiana also gives traces of other triterpenoids.
